MNXR204042: reaction in the MetaNetX namespace

Reaction: UDP (MNXM1102128) + 5-hydroxy-fluvastatin-glucuronide (MNXM1581253) + H(+) (MNXM1) = UDP-alpha-D-glucuronate (MNXM1104890) + 5-hydroxy-fluvastatin (MNXM1581252)
Mass and charge balanced.
Compounds:
- UDP (MNXM1102128; chebi:58223), C9H11N2O12P2, charge -3, SMILES O=C1C=CN([C@@H]2O[C@H](COP(=O)([O-])OP(=O)([O-])[O-])[C@@H](O)[C@H]2O)C(=O)N1
- 5-hydroxy-fluvastatin-glucuronide (MNXM1581253; vmhM:5ohfvsglu), C30H32FNNaO11, charge -1, SMILES CC(C)N1C2=C(C=C(OC3OC(C(=O)[O-])C(O)C(O)C3O)C=C2)C(C2=CC=C(F)C=C2)=C1C=CC(O)CC(O)CC(=O)[O-].[Na+]
- H(+) (MNXM1; mnx:PROTON), H, charge 1, SMILES [H+]
- UDP-alpha-D-glucuronate (MNXM1104890; chebi:58052), C15H19N2O18P2, charge -3, SMILES O=C1C=CN([C@@H]2O[C@H](COP(=O)([O-])OP(=O)([O-])O[C@H]3O[C@H](C(=O)[O-])[C@@H](O)[C@H](O)[C@H]3O)[C@@H](O)[C@H]2O)C(=O)N1
- 5-hydroxy-fluvastatin (MNXM1581252; vmhM:5ohfvs), C24H25FNNaO5, charge 0, SMILES CC(C)N1C2=C(C=C([O-])C=C2)C(C2=CC=C(F)C=C2)=C1C=CC(O)CC(O)CC(=O)O.[Na+]

The same reaction in each source database:
- VMH 5OHFVSGLUhc: UDP-D-glucuronate + 5-hydroxy-fluvastatin => h + UDP + 5-hydroxy-fluvastatin-glucuronide
